Organism: Homo sapiens
EC: 7.2.2.10
Location: Endoplasmic reticulum membrane; Multi-pass membrane protein; Multi-pass membrane protein; Sarcoplasmic reticulum membrane
General function: Involved in ATP binding
Specific function: This magnesium-dependent enzyme catalyzes the hydrolysis of ATP coupled with the translocation of calcium from the cytosol to the sarcoplasmic reticulum lumen. Isoform 2 is involved in the regulation of the contraction/relaxation cycle.
Domains: Hydrolase (PF00702), E1-E2_ATPase (PF00122), Cation_ATPase_C (PF00689), Cation_ATPase_N (PF00690)

## Associated metabolites
Calcium; Magnesium

## Pathways
Acebutolol Action Pathway (SMP00296); Alprenolol Action Pathway (SMP00297); Alzheimer disease (map05010); Amiodarone Action Pathway (SMP00665); Amlodipine Action Pathway (SMP00376); Arbutamine Action Pathway (SMP00664); Arrhythmogenic right ventricular cardiomyopathy (ARVC) (map05412); Atenolol Action Pathway (SMP00298); Betaxolol Action Pathway (SMP00299); Bevantolol Action Pathway (SMP00668); Bisoprolol Action Pathway (SMP00300); Bopindolol Action Pathway (SMP00657); Bupranolol Action Pathway (SMP00670); Calcium signaling pathway (map04020); Cardiac muscle contraction (map04260); Carteolol Action Pathway (SMP00658); Carvedilol Action Pathway (SMP00367); Dilated cardiomyopathy (map05414); Diltiazem Action Pathway (SMP00359); Disopyramide Action Pathway (SMP00325); Dobutamine Action Pathway (SMP00662); Epinephrine Action Pathway (SMP00661); Esmolol Action Pathway (SMP00301); Felodipine Action Pathway (SMP00377); Flecainide Action Pathway (SMP00331); Fosphenytoin (Antiarrhythmic) Action Pathway (SMP00326); Hypertrophic cardiomyopathy (map05410); Ibutilide Action Pathway (SMP00332); Isoprenaline Action Pathway (SMP00663); Isradipine Action Pathway (SMP00378); Labetalol Action Pathway (SMP00368); Levobunolol Action Pathway (SMP00666); Lidocaine (Antiarrhythmic) Action Pathway (SMP00328); Metipranolol Action Pathway (SMP00667); Metoprolol Action Pathway (SMP00302); Mexiletine Action Pathway (SMP00329); Muscle/Heart Contraction (SMP00588); Nadolol Action Pathway (SMP00303); Nebivolol Action Pathway (SMP00366); Nifedipine Action Pathway (SMP00379); Nimodipine Action Pathway (SMP00380); Nisoldipine Action Pathway (SMP00381); Nitrendipine Action Pathway (SMP00382); Oxprenolol Action Pathway (SMP00304); Pancreatic secretion (map04972); Penbutolol Action Pathway (SMP00305); Phenytoin (Antiarrhythmic) Action Pathway (SMP00327); Pindolol Action Pathway (SMP00306); Practolol Action Pathway (SMP00669); Procainamide (Antiarrhythmic) Action Pathway (SMP00324); Propranolol Action Pathway (SMP00307); Quinidine Action Pathway (SMP00323); Sotalol Action Pathway (SMP00660); Timolol Action Pathway (SMP00659); Tocainide Action Pathway (SMP00330); Verapamil Action Pathway (SMP00375)

## Gene Ontology
Biological process: sarcoplasmic reticulum calcium ion transport; cell adhesion; epidermis development; ATP biosynthetic process; negative regulation of heart contraction; regulation of the force of heart contraction; blood coagulation; cellular calcium ion homeostasis; ER-nucleus signaling pathway; response to peptide hormone stimulus
Cellular component: sarcoplasmic reticulum membrane; platelet dense tubular network membrane; protein complex; integral to plasma membrane
Component: intrinsic to membrane; integral to membrane; membrane part; membrane; cell part
Function: transmembrane transporter activity; substrate-specific transmembrane transporter activity; ion transmembrane transporter activity; cation transmembrane transporter activity; adenyl ribonucleotide binding; atpase activity, coupled to transmembrane movement of ions; atpase activity, coupled to transmembrane movement of ions, phosphorylative mechanism; hydrolase activity, acting on acid anhydrides, catalyzing transmembrane movement of substances; inorganic cation transmembrane transporter activity; di-, tri-valent inorganic cation transmembrane transporter activity; calcium ion transmembrane transporter activity; calcium-transporting atpase activity; hydrolase activity; catalytic activity; binding; atp binding; adenyl nucleotide binding; nucleoside binding; purine nucleoside binding; transporter activity; hydrolase activity, acting on acid anhydrides
Molecular function: ATP binding; calcium ion binding; calcium-transporting ATPase activity
Process: cellular nitrogen compound metabolic process; nucleobase, nucleoside, nucleotide and nucleic acid metabolic process; nucleobase, nucleoside and nucleotide metabolic process; nucleoside phosphate metabolic process; nucleotide metabolic process; nitrogen compound metabolic process; metabolic process; purine nucleotide biosynthetic process; ion transport; cation transport; transport; establishment of localization; purine ribonucleoside triphosphate biosynthetic process; purine nucleoside triphosphate biosynthetic process; calcium ion transport; purine nucleotide metabolic process; atp biosynthetic process; di-, tri-valent inorganic cation transport; divalent metal ion transport

## References
PMID 14702039, PMID 15489334, PMID 19608861, PMID 18669648, PMID 19690332, PMID 18691976, PMID 15302935, PMID 17081983, PMID 16541075, PMID 2844796, PMID 12659872, PMID 14749390, PMID 16399855, PMID 18971376, PMID 10441323, PMID 10441324, PMID 10441325, PMID 10080178, PMID 12542527, PMID 16402920, PMID 19995371

Protein: Sarcoplasmic/endoplasmic reticulum calcium ATPase 2 (gene ATP2A2, UniProt P16615, HMDBP01470, locus 12q24.11); also called Calcium pump 2, Calcium-transporting ATPase sarcoplasmic reticulum type, slow twitch skeletal muscle isoform, Endoplasmic reticulum class 1/2 Ca(2+) ATPase, SERCA2, SR Ca(2+)-ATPase 2